Pathway figure: Comprehensive Detection of Genes Causing a Phenotype Using Phenotype Sequencing and Pathway Analysis
Paper: Comprehensive Detection of Genes Causing a Phenotype Using Phenotype Sequencing and Pathway Analysis. Marc Harper, et al. PLoS One. 2014;9(2):e88072. PMC3935835, F2

Caption: The strain requires additional oxaloacetate to grow. Growth is achieved through direct synthesis of oxaloacetate by alternative pathways such as the glyoxylate shunt or pck, or through an increase of PEP levels, which drives flux through these pathways. The top seven mutated pathways identified by pathway phenotype sequencing are shown in red. It has been shown that Ppc knockouts cause increased flux through the glyoxylate shunt , consistent with our observed mutations in AceK and IclR. Mutations in PtsI have previously been observed in response to a growth-based selection for increased succinate production, in a scenario where Pck overexpression was also observed . Similarly, deletion of ptsH, which also deactivates the PTS system and increases the intracellular PEP pool, has also been shown to increase succinate yields .
